Possible Homo sapiens genes, matched automatically to the figure's text: WNT1, WNT2, WNT2B, WNT3, WNT3A, WNT4, WNT6, WNT7A, WNT7B, WNT8A, WNT8B, WNT9A, WNT9B, WNT10A, WNT10B, WNT11, WNT16, WNT5A, WNT5B, PTPA, CTNNB1, RPSA, LRP1, PTPRA, MVP, FZD1, FZD10, FZD2, FZD3, FZD4, FZD5, FZD6, FZD7, FZD8, FZD9, CSNK1A1, AXIN1, AXIN2, HNF4A, CRK, MAPK14, MAPK1, AIMP2, GRAP2, AHSA1, POLDIP2, MAPK11, MAPK12, MAPK13, APC, PROC

Caption: Schematic representation of the effect of PP2A on Wnt signaling. PP2A can reverse p38-dependent phosphorylation of GSK3β, thus activating its kinase activity. Activation of GSK3β leads to the ubiquitination and degradation of β-Catenin. Adapted from “Wnt Beta-Catenin Signaling Pathway,” by BioRender.com (2021). Retrieved from https://app.biorender.com/biorender-templates, accessed on 11 May 2021.
Paper: Review of PP2A Tumor Biology and Antitumor Effects of PP2A Inhibitor LB100 in the Nervous System. Jean-Paul Bryant, et al. Cancers (Basel). 2021 Jun;13(12):3087. PMC8235527, F2
Pathway figure: Review of PP2A Tumor Biology and Antitumor Effects of PP2A Inhibitor LB100 in the Nervous System
